The ethylene biosynthetic pathway and its intermediates
New Insights into the Protein Turnover Regulation in Ethylene Biosynthesis. Gyeong Mee Yoon. Mol Cells. 2015 Jul 31;38(7):597-603. PMC4507024, Fig. 1

The ethylene biosynthetic pathway and its intermediates. S-adenosyl methionine (SAM) synthase uses methionine as a precursor for SAM. SAM is subsequently converted to 1-aminocyclopropane-1-carboxylic acid (ACC) in the first committed step in the ethylene biosynthesis by a family of ACC synthase (ACS) proteins, resulting in the release of methylthioadenosine (MTA). ACC is then finally converted to ethylene by ACC oxidase (ACO). MTA is recycled back to Yang cycles. Dashed line indicates additional enzymatic steps in the Yang cycle.
